NrdR regulon
Shewanella sp MR-4, RegPrecise 3

Biological process: Deoxyribonucleotide biosynthesis
Effector: Deoxyribonucleotides
Regulator family: NrdR
Regulator locus tag: Shewmr4_1095
Regulog: NrdR - Shewanellaceae
Regulator type: Transcription factor
Regulation mode: repressor
Size: 5 genes in 2 operons
Method: comparative genomics reconstruction; positions are relative to the first gene's start codon

Regulated operons:
Operon nrdD-nrdG
  Sites: TGCCTAGATATAGTGT at -79 (score 4.4); ACACTATATGTAGTGT at -48 (score 5.5)
  nrdD (Shewmr4_2441): Ribonucleotide reductase of class III (anaerobic), large subunit (EC 1.17.4.2)
  nrdG (Shewmr4_2440): Ribonucleotide reductase of class III (anaerobic), activating protein (EC 1.97.1.4)
Operon nrdA-nrdB-SO2417
  Sites: CCTCACTATCTTGTAT at -202 (score 3.7); ACACCATATCTTGTGT at -171 (score 5)
  nrdA (Shewmr4_1916): Ribonucleotide reductase of class Ia (aerobic), alpha subunit (EC 1.17.4.1)
  nrdB (Shewmr4_1915): Ribonucleotide reductase of class Ia (aerobic), beta subunit (EC 1.17.4.1)
  SO2417 (Shewmr4_1914): Ferredoxin
